Pathway figure: MicroRNA mechanism of action and therapeutic implications in cancer
Paper: MicroRNA–VEGF axis in gastric cancer: a novel therapeutic frontier. Laila Al-Omari, et al. Discov Oncol. 2026 Dec;17(NA). PMC13049125, F2

Caption: MicroRNA mechanism of action and therapeutic implications in cancer. The upper panel illustrates the canonical biogenesis of miRNAs, from nuclear transcription and processing to cytoplasmic maturation and loading into the RNA-induced silencing complex (RISC), which guides post-transcriptional gene silencing by binding to target mRNA 3′-UTRs to induce degradation or translational inhibition. The lower panel highlights the therapeutic trade-off: while the pleiotropic ability of a single miRNA therapeutic to simultaneously inhibit multiple oncogenic pathways offers comprehensive anti-cancer efficacy and may overcome drug resistance, this broad targeting capacity also presents significant risks of off-target effects on healthy cellular pathways, necessitating rigorous validation to balance clinical benefit against potential adverse events
